# Roseoflavin
KEGG compound C21647
Also called: 8-Demethyl-8-(dimethylamino)riboflavin

Properties:
- Formula: C18H23N5O6
- Exact mass: 405.1648
- Mol weight: 405.40

Reactions:
- 2 S-Adenosyl-L-methionine + 8-Amino-8-demethylriboflavin <=> 2 S-Adenosyl-L-homocysteine + Roseoflavin (R11778, EC 2.1.1.343)
- S-Adenosyl-L-methionine + 8-Demethyl-8-(methylamino)riboflavin <=> S-Adenosyl-L-homocysteine + Roseoflavin (R11780, EC 2.1.1.343)

Pathways:
- Biosynthesis of various antibiotics (map00998)
- Metabolic pathways (map01100)
- Biosynthesis of secondary metabolites (map01110)

Modules:
- Roseoflavin biosynthesis, FMN => roseoflavin (M00890)

Classification:
- Secondary metabolites in pathway maps [br08011.html] > Biosynthetic pathways and modules of secondary metabolites

Cross-references:
- PubChem: 350078224
- PDB-CCD: RS3[PDBj]
